# T-box(Ala) regulon

Organism: Bacillus cereus ATCC 14579
Source: RegPrecise 3
Regulator type: RNA regulatory element
Size: 1 genes in 1 operons
Method: comparative genomics reconstruction; positions are relative to the first gene's start codon

Regulated operons:
Operon alaS
  Element: CATTAAATCAATGAC... at -261 (score 97.5)
  alaS (BC4383): Alanyl-tRNA synthetase (EC 6.1.1.7)

Biological process: Amino acid metabolism
Effector: Ala-tRNA
Regulator family: RF00230
Regulog: T-box(Ala) - Bacillales
